Organism: Homo sapiens

Subunits
COP9 signalosome complex subunit 2 (COPS2, UniProt P61201). Essential component of the COP9 signalosome complex (CSN), a complex involved in various cellular and developmental processes. The CSN complex is an essential regulator of the ubiquitin (Ubl) conjugation pathway by mediating the deneddylation of the cullin subunits of SCF-type E3 ligase complexes, leading to decrease the Ubl ligase activity of SCF-type complexes such as SCF, CSA or DDB2. The complex is also involved in phosphorylation of p53/TP53, c-jun/JUN, IkappaBalpha/NFKBIA, ITPK1 and IRF8/ICSBP, possibly via its association with CK2 and PKD kinases. CSN-dependent phosphorylation of TP53 and JUN promotes and protects degradation by the Ubl system, respectively. Involved in early stage of neuronal differentiation via its interaction with NIF3L1.
COP9 signalosome complex subunit 3 (COPS3, UniProt Q9UNS2). Component of the COP9 signalosome complex (CSN), a complex involved in various cellular and developmental processes. The CSN complex is an essential regulator of the ubiquitin (Ubl) conjugation pathway by mediating the deneddylation of the cullin subunits of SCF-type E3 ligase complexes, leading to decrease the Ubl ligase activity of SCF-type complexes such as SCF, CSA or DDB2. The complex is also involved in phosphorylation of p53/TP53, c-jun/JUN, IkappaBalpha/NFKBIA, ITPK1 and IRF8/ICSBP, possibly via its association with CK2 and PKD kinases. CSN-dependent phosphorylation of TP53 and JUN promotes and protects degradation by the Ubl system, respectively.
COP9 signalosome complex subunit 4 (COPS4, UniProt Q9BT78). Component of the COP9 signalosome complex (CSN), a complex involved in various cellular and developmental processes. The CSN complex is an essential regulator of the ubiquitin (Ubl) conjugation pathway by mediating the deneddylation of the cullin subunits of SCF-type E3 ligase complexes, leading to decrease the Ubl ligase activity of SCF-type complexes such as SCF, CSA or DDB2. Also involved in the deneddylation of non-cullin subunits such as STON2. The complex is also involved in phosphorylation of p53/TP53, c-jun/JUN, IkappaBalpha/NFKBIA, ITPK1, IRF8/ICSBP and SNAPIN, possibly via its association with CK2 and PKD kinases. CSN-dependent phosphorylation of TP53 and JUN promotes and protects degradation by the Ubl system, respectively.
COP9 signalosome complex subunit 5 (COPS5, UniProt Q92905), EC 3.4.-.-. Probable protease subunit of the COP9 signalosome complex (CSN), a complex involved in various cellular and developmental processes. The CSN complex is an essential regulator of the ubiquitin (Ubl) conjugation pathway by mediating the deneddylation of the cullin subunits of the SCF-type E3 ligase complexes, leading to decrease the Ubl ligase activity of SCF-type complexes such as SCF, CSA or DDB2. The complex is also involved in phosphorylation of p53/TP53, c-jun/JUN, IkappaBalpha/NFKBIA, ITPK1 and IRF8, possibly via its association with CK2 and PKD kinases. CSN-dependent phosphorylation of TP53 and JUN promotes and protects degradation by the Ubl system, respectively. In the complex, it probably acts as the catalytic center that mediates the cleavage of Nedd8 from cullins. It however has no metalloprotease activity by itself and requires the other subunits of the CSN complex. Interacts directly with a large number of proteins that are regulated by the CSN complex, confirming a key role in the complex. Promotes the proteasomal degradation of BRSK2.
COP9 signalosome complex subunit 6 (COPS6, UniProt Q7L5N1). Component of the COP9 signalosome complex (CSN), a complex involved in various cellular and developmental processes. The CSN complex is an essential regulator of the ubiquitin (Ubl) conjugation pathway by mediating the deneddylation of the cullin subunits of SCF-type E3 ligase complexes, leading to decrease the Ubl ligase activity of SCF-type complexes such as SCF, CSA or DDB2. The complex is also involved in phosphorylation of p53/TP53, c-jun/JUN, IkappaBalpha/NFKBIA, ITPK1 and IRF8, possibly via its association with CK2 and PKD kinases. CSN-dependent phosphorylation of TP53 and JUN promotes and protects degradation by the Ubl system, respectively. Has some glucocorticoid receptor-responsive activity. Stabilizes RFWD2/COP1 through reducing RFWD2 auto-ubiquitination and decelerating RFWD2 turnover rate, hence regulates the ubiquitination of RFWD2 targets.
COP9 signalosome complex subunit 7a (COPS7A, UniProt Q9UBW8). Component of the COP9 signalosome complex (CSN), a complex involved in various cellular and developmental processes. The CSN complex is an essential regulator of the ubiquitin (Ubl) conjugation pathway by mediating the deneddylation of the cullin subunits of SCF-type E3 ligase complexes, leading to decrease the Ubl ligase activity of SCF-type complexes such as SCF, CSA or DDB2. The complex is also involved in phosphorylation of p53/TP53, JUN, I-kappa-B-alpha/NFKBIA, ITPK1 and IRF8/ICSBP, possibly via its association with CK2 and PKD kinases. CSN-dependent phosphorylation of TP53 and JUN promotes and protects degradation by the Ubl system, respectively.
COP9 signalosome complex subunit 8 (COPS8, UniProt Q99627). Component of the COP9 signalosome complex (CSN), a complex involved in various cellular and developmental processes. The CSN complex is an essential regulator of the ubiquitin (Ubl) conjugation pathway by mediating the deneddylation of the cullin subunits of SCF-type E3 ligase complexes, leading to decrease the Ubl ligase activity of SCF-type complexes such as SCF, CSA or DDB2. The complex is also involved in phosphorylation of p53/TP53, c-jun/JUN, IkappaBalpha/NFKBIA, ITPK1 and IRF8/ICSBP, possibly via its association with CK2 and PKD kinases. CSN-dependent phosphorylation of TP53 and JUN promotes and protects degradation by the Ubl system, respectively.
COP9 signalosome complex subunit 1 (GPS1, UniProt Q13098). Essential component of the COP9 signalosome complex (CSN), a complex involved in various cellular and developmental processes. The CSN complex is an essential regulator of the ubiquitin (Ubl) conjugation pathway by mediating the deneddylation of the cullin subunits of SCF-type E3 ligase complexes, leading to decrease the Ubl ligase activity of SCF-type complexes such as SCF, CSA or DDB2. The complex is also involved in phosphorylation of p53/TP53, c-jun/JUN, IkappaBalpha/NFKBIA, ITPK1 and IRF8/ICSBP, possibly via its association with CK2 and PKD kinases. CSN-dependent phosphorylation of TP53 and JUN promotes and protects degradation by the Ubl system, respectively. Suppresses G-protein- and mitogen-activated protein kinase-mediated signal transduction.
Cellular tumor antigen p53 (TP53, UniProt P04637). Acts as a tumor suppressor in many tumor types; induces growth arrest or apoptosis depending on the physiological circumstances and cell type. Involved in cell cycle regulation as a trans-activator that acts to negatively regulate cell division by controlling a set of genes required for this process. One of the activated genes is an inhibitor of cyclin-dependent kinases. Apoptosis induction seems to be mediated either by stimulation of BAX and FAS antigen expression, or by repression of Bcl-2 expression. In cooperation with mitochondrial PPIF is involved in activating oxidative stress-induced necrosis; the function is largely independent of transcription. Induces the transcription of long intergenic non-coding RNA p21 (lincRNA-p21) and lincRNA-Mkln1. LincRNA-p21 participates in TP53-dependent transcriptional repression leading to apoptosis and seem to have to effect on cell-cycle regulation. Implicated in Notch signaling cross-over. Prevents CDK7 kinase activity when associated to CAK complex in response to DNA damage, thus stopping cell cycle progression. Isoform 2 enhances the transactivation activity of isoform 1 from some but not all TP53-inducible promoters. Isoform 4 suppresses transactivation activity and impairs growth suppression mediated by isoform 1. Isoform 7 inhibits isoform 1-mediated apoptosis. Regulates the circadian clock by repressing CLOCK-ARNTL/BMAL1-mediated transcriptional activation of PER2 (PubMed:24051492).

Enzyme or complex: CNS-P53 complex